Alkanesulfonate assimilation

Functional roles, each with the reactions it catalyses.

FMN reductase (EC 1.5.1.29)
  NAD + FMNH2 <=> NADH + FMN + H+ (rxn03974)
Alpha-ketoglutarate-dependent taurine dioxygenase (EC 1.14.11.17)
  O2 + 2-Oxoglutarate + Taurine => CO2 + Succinate + Sulfite + Aminoacetaldehyde (rxn03630)
ABC-type nitrate/sulfonate/bicarbonate transport systems, periplasmic components
  H2O [inside] + ATP [inside] + Nitrate [outside] => ADP [inside] + Phosphate [inside] + H+ [inside] + Nitrate [inside] (rxn05171)
  H2O [inside] + ATP [inside] + Taurine [outside] => ADP [inside] + Phosphate [inside] + H+ [inside] + Taurine [inside] (rxn05172)
Alkanesulfonates ABC transporter ATP-binding protein
  H2O [inside] + ATP [inside] + Taurine [outside] => ADP [inside] + Phosphate [inside] + H+ [inside] + Taurine [inside] (rxn05172)
  H2O [inside] + ATP [inside] + butanesulfonate [outside] => ADP [inside] + Phosphate [inside] + H+ [inside] + butanesulfonate [inside] (rxn05512)
  H2O [inside] + ATP [inside] + ethanesulfonate [outside] => ADP [inside] + Phosphate [inside] + H+ [inside] + ethanesulfonate [inside] (rxn05552)
  H2O [inside] + ATP [inside] + hexanesulfonate [outside] => ADP [inside] + Phosphate [inside] + H+ [inside] + hexanesulfonate [inside] (rxn05585)
  H2O [inside] + ATP [inside] + Isethionate [outside] => ADP [inside] + Phosphate [inside] + H+ [inside] + Isethionate [inside] (rxn05594)
  H2O [inside] + ATP [inside] + L-Cysteate [outside] => ADP [inside] + Phosphate [inside] + H+ [inside] + L-Cysteate [inside] (rxn05599)
  H2O [inside] + ATP [inside] + MOPS [outside] => ADP [inside] + Phosphate [inside] + H+ [inside] + MOPS [inside] (rxn05620)
  H2O [inside] + ATP [inside] + methanesulfonate [outside] => ADP [inside] + Phosphate [inside] + H+ [inside] + methanesulfonate [inside] (rxn05621)
  H2O [inside] + ATP [inside] + Sulfoacetate [outside] => ADP [inside] + Phosphate [inside] + H+ [inside] + Sulfoacetate [inside] (rxn05656)
Alkanesulfonates transport system permease protein
  H2O [inside] + ATP [inside] + Taurine [outside] => ADP [inside] + Phosphate [inside] + H+ [inside] + Taurine [inside] (rxn05172)
  H2O [inside] + ATP [inside] + butanesulfonate [outside] => ADP [inside] + Phosphate [inside] + H+ [inside] + butanesulfonate [inside] (rxn05512)
  H2O [inside] + ATP [inside] + ethanesulfonate [outside] => ADP [inside] + Phosphate [inside] + H+ [inside] + ethanesulfonate [inside] (rxn05552)
  H2O [inside] + ATP [inside] + hexanesulfonate [outside] => ADP [inside] + Phosphate [inside] + H+ [inside] + hexanesulfonate [inside] (rxn05585)
  H2O [inside] + ATP [inside] + Isethionate [outside] => ADP [inside] + Phosphate [inside] + H+ [inside] + Isethionate [inside] (rxn05594)
  H2O [inside] + ATP [inside] + L-Cysteate [outside] => ADP [inside] + Phosphate [inside] + H+ [inside] + L-Cysteate [inside] (rxn05599)
  H2O [inside] + ATP [inside] + MOPS [outside] => ADP [inside] + Phosphate [inside] + H+ [inside] + MOPS [inside] (rxn05620)
  H2O [inside] + ATP [inside] + methanesulfonate [outside] => ADP [inside] + Phosphate [inside] + H+ [inside] + methanesulfonate [inside] (rxn05621)
  H2O [inside] + ATP [inside] + Sulfoacetate [outside] => ADP [inside] + Phosphate [inside] + H+ [inside] + Sulfoacetate [inside] (rxn05656)
Alkanesulfonates-binding protein
  H2O [inside] + ATP [inside] + Taurine [outside] => ADP [inside] + Phosphate [inside] + H+ [inside] + Taurine [inside] (rxn05172)
  H2O [inside] + ATP [inside] + butanesulfonate [outside] => ADP [inside] + Phosphate [inside] + H+ [inside] + butanesulfonate [inside] (rxn05512)
  H2O [inside] + ATP [inside] + ethanesulfonate [outside] => ADP [inside] + Phosphate [inside] + H+ [inside] + ethanesulfonate [inside] (rxn05552)
  H2O [inside] + ATP [inside] + hexanesulfonate [outside] => ADP [inside] + Phosphate [inside] + H+ [inside] + hexanesulfonate [inside] (rxn05585)
  H2O [inside] + ATP [inside] + Isethionate [outside] => ADP [inside] + Phosphate [inside] + H+ [inside] + Isethionate [inside] (rxn05594)
  H2O [inside] + ATP [inside] + L-Cysteate [outside] => ADP [inside] + Phosphate [inside] + H+ [inside] + L-Cysteate [inside] (rxn05599)
  H2O [inside] + ATP [inside] + MOPS [outside] => ADP [inside] + Phosphate [inside] + H+ [inside] + MOPS [inside] (rxn05620)
  H2O [inside] + ATP [inside] + methanesulfonate [outside] => ADP [inside] + Phosphate [inside] + H+ [inside] + methanesulfonate [inside] (rxn05621)
  H2O [inside] + ATP [inside] + Sulfoacetate [outside] => ADP [inside] + Phosphate [inside] + H+ [inside] + Sulfoacetate [inside] (rxn05656)
Alkanesulfonate monooxygenase (EC 1.14.14.5)
  O2 + Taurine + FMNH2 => H2O + FMN + Sulfite + Aminoacetaldehyde (rxn05737)
  O2 + FMNH2 + Isethionate => H2O + FMN + Sulfite + Glycolaldehyde (rxn08467)
  O2 + FMNH2 + methanesulfonate => H2O + FMN + Formaldehyde + Sulfite (rxn08468)
  O2 + FMNH2 + ethanesulfonate => H2O + FMN + Acetaldehyde + Sulfite (rxn08469)
  O2 + FMNH2 + butanesulfonate => H2O + FMN + Sulfite + Butanal (rxn08470)
  O2 + FMNH2 + Sulfoacetate => H2O + Glyoxalate + FMN + Sulfite (rxn08471)
  O2 + FMNH2 + hexanesulfonate => H2O + FMN + Sulfite + hexanal (rxn10067)

Class: Sulfur Metabolism > Organic sulfur assimilation